# beta-D-fructan fructohydrolase
KEGG reaction R00879

Equation
Fructan(n+1) + H2O <=> D-Fructose + Fructan(n)

Compounds
- H2O (C00001, H2O)
- D-Fructose (C00095, C6H12O6)
- Fructan (C01355)

Pathways
- Fructose and mannose metabolism (map00051)

Enzymes
- fructan beta-fructosidase (EC 3.2.1.80)

Orthologs
- fructan beta-fructosidase (fruA, K03332)

Comment
- Same as: R06208
